MNXR168304: reaction in the MetaNetX namespace

Reaction: 1-hexadecanoyl-2-(9Z,12Z-octadecadienoyl)-sn-glycerol + phosphate = 1-hexadecanoyl-2-(9Z,12Z-octadecadienoyl)-sn-glycero-3-phosphate + H2O
Mass and charge balanced.
Compounds:
- 1-hexadecanoyl-2-(9Z,12Z-octadecadienoyl)-sn-glycerol (MNXM49381; chebi:82927), C37H68O5, charge 0, SMILES CCCCC/C=C\C/C=C\CCCCCCCC(=O)O[C@@H](CO)COC(=O)CCCCCCCCCCCCCCC
- phosphate (MNXM9; chebi:43474), HO4P, charge -2, SMILES [H]OP(=O)([O-])[O-]
- 1-hexadecanoyl-2-(9Z,12Z-octadecadienoyl)-sn-glycero-3-phosphate (MNXM66477; chebi:72860), C37H67O8P, charge -2, SMILES CCCCC/C=C\C/C=C\CCCCCCCC(=O)O[C@H](COC(=O)CCCCCCCCCCCCCCC)COP(=O)([O-])[O-]
- H2O (WATER; mnx:WATER), H2O, charge 0, SMILES [H]O[H]

The same reaction in each source database:
- Rhea 43256: 1-hexadecanoyl-2-(9Z,12Z-octadecadienoyl)-sn-glycero-3-phosphate + H2O = 1-hexadecanoyl-2-(9Z,12Z-octadecadienoyl)-sn-glycerol + phosphate
